EC 3.4.23.43: prepilin peptidase

Class: Hydrolases (EC 3.-.-.-) > Acting on peptide bonds (peptidases) (EC 3.4.-.-) > Aspartic endopeptidases (EC 3.4.23.-)
Reaction catalysed:
- Typically cleaves a -Gly-|-Phe- bond to release an N-terminal, basic peptide of 5-8 residues from type IV prepilin, and then N-methylates the new N-terminal amino group, the methyl donor being S-adenosyl-L-methionine
Comments:
- Many species of bacteria carry pili on their cell surfaces.
- These are virulence determinants in pathogenic strains, and are assembled biosynthetically from type IV prepilin subunits.
- Before assembly, the prepilin molecules require proteolytic processing, which is done by the prepilin peptidase.
- Prepilin peptidase and its homologs play a central role not only in type IV pilus biogenesis but also in transport of macromolecules across cell membranes.
- Although both peptide-bond hydrolysis and N-methylation are catalyzed by the same molecule, the methylation can be inhibited without affecting peptidase activity, and it is believed that the enzyme has two separate catalytic sites.
- Belongs to peptidase family A24.
Cofactors recorded on its proteins: Zn(2+) (17)

Swiss-Prot proteins (24 in 24 organisms):
- Aeromonas hydrophila: tapD (P45794)
- Aeromonas salmonicida: tapD (P0C423)
- Aeromonas salmonicida (strain A449): tapD (A2T195)
- Bacillus subtilis (strain 168): comC (P15378)
- Burkholderia pseudomallei (strain 1026b): gspO (I1WFC0)
- Burkholderia pseudomallei (strain K96243): gspO (P0DMK9)
- Dichelobacter nodosus (Bacteroides nodosus): fimP (Q46525)
- Dickeya chrysanthemi (Pectobacterium chrysanthemi) (Erwinia chrysanthemi): outO (P31711)
- Escherichia coli (strain K12): gspO (P25960)
- Escherichia coli O78:H11 (strain H10407 / ETEC): pppA (E3PJ89)
- Haemophilus influenzae (strain ATCC 51907 / DSM 11121 / KW20 / Rd): hofD (P44620)
- Klebsiella pneumoniae: pulO (P15754)
- Legionella pneumophila: pilD (O68433)
- Myxococcus xanthus (strain DK1622): pilD (O30387)
- Neisseria gonorrhoeae: pilD (P33566)
- Pectobacterium carotovorum subsp. carotovorum (Erwinia carotovora subsp. carotovora): outO (P31712)
- Pseudomonas aeruginosa (strain ATCC 15692 / DSM 22644 / CIP 104116 / JCM 14847 / LMG 12228 / 1C / PRS 101 / PAO1): pilD (P22610)
- Pseudomonas putida (Arthrobacter siderocapsulatus): pilD (P36642)
- Stutzerimonas stutzeri (Pseudomonas stutzeri): pilD (Q9ZEL6)
- Synechocystis sp. (strain ATCC 27184 / PCC 6803 / Kazusa): hofD (P72640)
- Vibrio cholerae serotype O1 (strain ATCC 39315 / El Tor Inaba N16961): tcpJ (P0C6D9)
- Vibrio cholerae serotype O1 (strain ATCC 39541 / Classical Ogawa 395 / O395): tcpJ (A5F385)
- Vibrio vulnificus (strain CMCP6): vvpD (Q56740)
- Xanthomonas campestris pv. campestris (strain ATCC 33913 / DSM 3586 / NCPPB 528 / LMG 568 / P 25): xpsO (Q56763)
